MNXR130136: streptopain

Reaction: AG-3-nitrotyrosine + 2-Aminobenzoyl-AINle = 2-Aminobenzoyl-AINleAG-3-nitrotyrosine + H2O
Not balanced or not checked.
Compounds:
- AG-3-nitrotyrosine (MNXM162303; sabiorkM:26027)
- 2-Aminobenzoyl-AINle (MNXM165693; sabiorkM:26040)
- 2-Aminobenzoyl-AINleAG-3-nitrotyrosine (MNXM165694; sabiorkM:26041)
- H2O (WATER; mnx:WATER), H2O, charge 0, SMILES [H]O[H]
EC numbers: 3.4.22.10 (streptopain)

The same reaction in each source database:
- SABIO-RK 10899: H2O + 2-Aminobenzoyl-AINleAG-3-nitrotyrosine = AG-3-nitrotyrosine + 2-Aminobenzoyl-AINle
